Class: enzyme

Ligands:
1. BB2-50F (inhibitor, inhibition; pKi 6.7; human; PMID 30130401)
2. UK-356202 (inhibitor, inhibition; pIC50 7.4; human; PMID 15149680)
3. WX-UK1 (inhibitor, inhibition; pKi 6.2; human; PMID 15841327)
4. WX-UK1 (inhibitor, inhibition; pIC50 6.4; human; PMID 10560742)
5. compound 4 [PMID: 18163548] (inhibitor, inhibition; pIC50 7.7; human; PMID 18163548)
6. upamostat (inhibitor, inhibition; human)

Target: plasminogen activator, urokinase
Family: S1: Chymotrypsin
Genes: human PLAU; mouse Plau; rat Plau